Reaction catalysed:
- pyruvate + CoA + O2 + H(+) = acetyl-CoA + H2O2 + CO2
Rhea reactions: pyruvate + CoA + O2 + H(+) = acetyl-CoA + H2O2 + CO2 (RHEA:21912)

This is EC 1.2.3.6, pyruvate oxidase (CoA-acetylating).
Class: Oxidoreductases (EC 1.-.-.-) > Acting on the aldehyde or oxo group of donors (EC 1.2.-.-) > With oxygen as acceptor (EC 1.2.3.-)
Comments:
- May be identical with EC 1.2.7.1.
